NLGN1
Type: protein
Organism: Homo sapiens
Identifier: Q8N2Q7
Protein name: Neuroligin-1

Curated causal relations that act on it:
1. RORA (Nuclear receptor ROR-alpha) increases the expression of NLGN1 by transcriptional regulation.
  Evidence (PMID 28608249): Some genes which are directly regulated by RORA such as NLGN1 and NTRK2 have been shown to be associated with increased susceptibility to ASD (Correia et al. 2010; Ylisaukko-oja et al. 2005).